An enzyme

## Reaction
  L-dopa + O2 = 4-(L-alanin-3-yl)-2-hydroxy-cis,cis-muconate 6-semialdehyde

## Reactions in KEGG
  Stizolobate + NADH + H+ <=> 4-(L-Alanin-3-yl)-2-hydroxy-cis,cis-muconate 6-semialdehyde + NAD+ (R04598)
  Stizolobate + NADPH + H+ <=> 4-(L-Alanin-3-yl)-2-hydroxy-cis,cis-muconate 6-semialdehyde + NADP+ (R04599)
  3,4-Dihydroxy-L-phenylalanine + Oxygen <=> 4-(L-Alanin-3-yl)-2-hydroxy-cis,cis-muconate 6-semialdehyde (R02075)

## Substrates
  L-dopa; O2

## Products
  4-(L-alanin-3-yl)-2-hydroxy-cis,cis-muconate 6-semialdehyde

## Pathways
  Tyrosine metabolism (map00350)

This enzyme is stizolobate synthase.
EC 1.13.11.29
Class: Oxidoreductases > Acting on single donors with incorporation of molecular oxygen (oxygenases) > With incorporation of two atoms of oxygen
Systematic name: 3,4-dihydroxy-L-phenylalanine:oxygen 4,5-oxidoreductase (recyclizing)

## Comment
  The intermediate product undergoes ring closure and oxidation, with NAD(P)+ as acceptor, to stizolobic acid. The enzyme requires Zn2+.

## History
  EC 1.13.11.29 created 1978

## References
  Saito K and Komamine A. Biosynthesis of stizolobinic acid and stizolobic acid in higher plants. An enzyme system(s) catalyzing the conversion of dihydroxyphenylalanine into stizolobinic acid and stizolobic acid from etiolated seedlings of Stizolobium hassjoo. Eur J Biochem 68:237-43 (1976) PMID:9285
  Saito K and Komamine A. Biosynthesis of stizolobinic acid and stizolobic acid in higher plants. Eur J Biochem 82:385-92 (1978) PMID:624278
